# References for The Dispanin (Dispanin) Family (TC 8.A.58)

Ahi, Y.S., D. Yimer, G. Shi, S. Majdoul, K. Rahman, A. Rein, and A.A. Compton. (2020). IFITM3 Reduces Retroviral Envelope Abundance and Function and Is Counteracted by glycoGag. mBio 11:.
Amini-Bavil-Olyaee, S., Y.J. Choi, J.H. Lee, M. Shi, I.C. Huang, M. Farzan, and J.U. Jung. (2013). The antiviral effector IFITM3 disrupts intracellular cholesterol homeostasis to block viral entry. Cell Host Microbe 13: 452-464.
Binda, F., P. Valente, A. Marte, P. Baldelli, and F. Benfenati. (2021). Increased responsiveness at the cerebellar input stage in the PRRT2 knockout model of paroxysmal kinesigenic dyskinesia. Neurobiol Dis 152: 105275. [Epub: Ahead of Print]
Brass, A.L., I.C. Huang, Y. Benita, S.P. John, M.N. Krishnan, E.M. Feeley, B.J. Ryan, J.L. Weyer, L. van der Weyden, E. Fikrig, D.J. Adams, R.J. Xavier, M. Farzan, and S.J. Elledge. (2009). The IFITM proteins mediate cellular resistance to influenza A H1N1 virus, West Nile virus, and dengue virus. Cell 139: 1243-1254.
Döring, J.H., A. Saffari, T. Bast, K. Brockmann, L. Ehrhardt, W. Fazeli, W.G. Janzarik, A. Klabunde-Cherwon, G. Kluger, H. Muhle, M. Pendziwiat, R.S. Møller, K. Platzer, J.L. Santos, J. Schröter, G.F. Hoffmann, S. Kölker, and S. Syrbe. (2022). Efficacy, Tolerability, and Retention of Antiseizure Medications in -Associated Infantile Epilepsy. Neurol Genet 8: e200020.
Dίaz, E. (2021). Beyond the AMPA receptor: Diverse roles of SynDIG/PRRT brain-specific transmembrane proteins at excitatory synapses. Curr Opin Pharmacol 58: 76-82.
Erro, R., K.P. Bhatia, A.J. Espay, and P. Striano. (2017). The epileptic and nonepileptic spectrum of paroxysmal dyskinesias: Channelopathies, synaptopathies, and transportopathies. Mov Disord. [Epub: Ahead of Print]
Feng, H.Y., F. Qiao, J. Tan, X. Zhang, P. Hu, Y.S. Shi, and Z. Xu. (2022). Proline-rich transmembrane protein 2 specifically binds to GluA1 but has no effect on AMPA receptor-mediated synaptic transmission. J Clin Lab Anal 36: e24196.
Ferrante, D., B. Sterlini, C. Prestigio, A. Marte, A. Corradi, F. Onofri, G. Tortarolo, G. Vicidomini, A. Petretto, J. Muià, A. Thalhammer, P. Valente, L.A. Cingolani, F. Benfenati, and P. Baldelli. (2021). PRRT2 modulates presynaptic Ca influx by interacting with P/Q-type channels. Cell Rep 35: 109248.
Franchi, F., A. Marte, B. Corradi, B. Sterlini, G. Alberini, A. Romei, A. De Fusco, A. Vogel, L. Maragliano, P. Baldelli, A. Corradi, P. Valente, and F. Benfenati. (2023). The intramembrane COOH-terminal domain of PRRT2 regulates voltage-dependent Na channels. J. Biol. Chem. 104632. [Epub: Ahead of Print]
Fruscione, F., P. Valente, B. Sterlini, A. Romei, S. Baldassari, M. Fadda, C. Prestigio, G. Giansante, J. Sartorelli, P. Rossi, A. Rubio, A. Gambardella, T. Nieus, V. Broccoli, A. Fassio, P. Baldelli, A. Corradi, F. Zara, and F. Benfenati. (2018). PRRT2 controls neuronal excitability by negatively modulating Na+ channel 1.2/1.6 activity. Brain. [Epub: Ahead of Print]
Gómez-Herranz, M., J. Faktor, M. Yébenes Mayordomo, M. Pilch, M. Nekulova, L. Hernychova, K.L. Ball, B. Vojtesek, T.R. Hupp, and S. Kote. (2022). Emergent Role of IFITM1/3 towards Splicing Factor (SRSF1) and Antigen-Presenting Molecule (HLA-B) in Cervical Cancer. Biomolecules 12:.
Ishikawa-Sasaki, K., T. Murata, and J. Sasaki. (2023). IFITM1 enhances nonenveloped viral RNA replication by facilitating cholesterol transport to the Golgi. PLoS Pathog 19: e1011383.
Jeong, S.U., J.M. Park, S.Y. Yoon, H.S. Hwang, H. Go, D.M. Shin, H. Ju, C.O. Sung, J.L. Lee, G. Jeong, and Y.M. Cho. (2024). IFITM3-mediated activation of TRAF6/MAPK/AP-1 pathways induces acquired TKI resistance in clear cell renal cell carcinoma. Investig Clin Urol 65: 84-93.
Ji, F., Q. Ke, K. Wang, and B.Y. Luo. (2021). Exercise test for patients with new-onset paroxysmal kinesigenic dyskinesia. Neurol Sci. [Epub: Ahead of Print]
Kim, B.S., H.J. Kim, J.S. Kim, Y.O. You, H. Zadeh, H.I. Shin, S.J. Lee, Y.J. Park, T. Takata, S.H. Pi, J. Lee, and H.K. You. (2012). IFITM1 increases osteogenesis through Runx2 in human alveolar-derived bone marrow stromal cells. Bone 51: 506-514.
Kirk, L.M., S.W. Ti, H.I. Bishop, M. Orozco-Llamas, M. Pham, J.S. Trimmer, and E. Díaz. (2016). Distribution of the SynDIG4/proline-rich transmembrane protein 1 in rat brain. J Comp Neurol 524: 2266-2280.
Klein, S., G. Golani, F. Lolicato, C. Lahr, D. Beyer, A. Herrmann, M. Wachsmuth-Melm, N. Reddmann, R. Brecht, M. Hosseinzadeh, A. Kolovou, J. Makroczyova, S. Peterl, M. Schorb, Y. Schwab, B. Brügger, W. Nickel, U.S. Schwarz, and P. Chlanda. (2023). IFITM3 blocks influenza virus entry by sorting lipids and stabilizing hemifusion. Cell Host Microbe 31: 616-633.e20.
Landolfi, A., P. Barone, and R. Erro. (2021). The Spectrum of -Associated Disorders: Update on Clinical Features and Pathophysiology. Front Neurol 12: 629747.
Leandro, D.B., R. Celerino da Silva, J.K.F. Rodrigues, M.C.G. Leite, L.C. Arraes, A.V.C. Coelho, S. Crovella, L. Zupin, and R.L. Guimarães. (2023). Clinical-Epidemiological Characteristics and (rs12252) Variant Involvement in HIV-1 Mother-to-Children Transmission Susceptibility in a Brazilian Population. Life (Basel) 13:.
Li, K., R. Jia, M. Li, Y.M. Zheng, C. Miao, Y. Yao, H.L. Ji, Y. Geng, W. Qiao, L.M. Albritton, C. Liang, and S.L. Liu. (2015). A sorting signal suppresses IFITM1 restriction of viral entry. J. Biol. Chem. 290: 4248-4259.
Liu, X.R., D. Huang, J. Wang, Y.F. Wang, H. Sun, B. Tang, W. Li, J.X. Lai, N. He, M. Wu, T. Su, H. Meng, Y.W. Shi, B.M. Li, B.S. Tang, and W.P. Liao. (2016). Paroxysmal hypnogenic dyskinesia is associated with mutations in the PRRT2 gene. Neurol Genet 2: e66.
López-Jiménez, J.J., D.I. Peña-Iñiguez, A.L. Fletes-Rayas, S.E. Flores-Martínez, J. Sánchez-Corona, R.C. Rosales-Gomez, and H. Montoya-Fuentes. (2018). Distribution of IFITM3 polymorphism (dbSNP: rs12252) in mestizo populations in four states of Mexico. Int J Immunogenet. [Epub: Ahead of Print]
Lu, B., S.S. Lou, R.S. Xu, D.L. Kong, R.J. Wu, J. Zhang, L. Zhuang, X.M. Wu, J.Y. He, Z.Y. Wu, and Z.Q. Xiong. (2021). Cerebellar spreading depolarization mediates paroxysmal movement disorder. Cell Rep 36: 109743.
McMichael, T.M., L. Zhang, M. Chemudupati, J.C. Hach, A.D. Kenney, H.C. Hang, and J.S. Yount. (2017). The palmitoyltransferase ZDHHC20 enhances interferon-induced transmembrane protein 3 (IFITM3) palmitoylation and antiviral activity. J. Biol. Chem. 292: 21517-21526.
Narayana, S.K., K.J. Helbig, E.M. McCartney, N.S. Eyre, R.A. Bull, A. Eltahla, A.R. Lloyd, and M.R. Beard. (2015). The Interferon-induced Transmembrane Proteins, IFITM1, IFITM2, and IFITM3 Inhibit Hepatitis C Virus Entry. J. Biol. Chem. 290: 25946-25959.
Palatini, M., S.F. Müller, M. Kirstgen, S. Leiting, F. Lehmann, L. Soppa, N. Goldmann, C. Müller, K.A.A.T. Lowjaga, J. Alber, G. Ciarimboli, J. Ziebuhr, D. Glebe, and J. Geyer. (2022). IFITM3 Interacts with the HBV/HDV Receptor NTCP and Modulates Virus Entry and Infection. Viruses 14:.
Rahman, K., S.A.K. Datta, A.H. Beaven, A.A. Jolley, A.J. Sodt, and A.A. Compton. (2022). Cholesterol Binds the Amphipathic Helix of IFITM3 and Regulates Antiviral Activity. J. Mol. Biol. 434: 167759. [Epub: Ahead of Print]
Robertson, L., T. Featherby, S. Howell, J. Hughes, and P. Thomas. (2019). Paroxysmal and cognitive phenotypes in Prrt2 mutant mice. Genes Brain Behav e12566. [Epub: Ahead of Print]
Rossi, P., B. Sterlini, E. Castroflorio, A. Marte, F. Onofri, F. Valtorta, L. Maragliano, A. Corradi, and F. Benfenati. (2016). A Novel Topology of Proline-rich Transmembrane Protein 2 (PRRT2): HINTS FOR AN INTRACELLULAR FUNCTION AT THE SYNAPSE. J. Biol. Chem. 291: 6111-6123.
Shi, G., A.D. Kenney, E. Kudryashova, A. Zani, L. Zhang, K.K. Lai, L. Hall-Stoodley, R.T. Robinson, D.S. Kudryashov, A.A. Compton, and J.S. Yount. (2021). Opposing activities of IFITM proteins in SARS-CoV-2 infection. EMBO. J. 40: e106501.
Shi, G., S. Ozog, B.E. Torbett, and A.A. Compton. (2018). mTOR inhibitors lower an intrinsic barrier to virus infection mediated by IFITM3. Proc. Natl. Acad. Sci. USA 115: E10069-E10078.
Shi, Y., L. Du, D. Lv, H. Li, J. Shang, J. Lu, L. Zhou, L. Bai, and H. Tang. (2019). Exosomal Interferon-Induced Transmembrane Protein 2 Transmitted to Dendritic Cells Inhibits Interferon Alpha Pathway Activation and Blocks Anti-Hepatitis B Virus Efficacy of Exogenous Interferon Alpha. Hepatology 69: 2396-2413.
Sottani, C., G. Di Lazzaro, P. Calabresi, M.G. Pomponi, F.D. Tiziano, A.R. Bentivoglio, S. Servidei, and C. Vollono. (2025). Efficacy of galcanezumab in proline-rich transmembrane protein 2 (PRRT2)-associated familial hemiplegic migraine: A case series. Headache 65: 377-381.
Spence, J.S., R. He, H.H. Hoffmann, T. Das, E. Thinon, C.M. Rice, T. Peng, K. Chandran, and H.C. Hang. (2019). IFITM3 directly engages and shuttles incoming virus particles to lysosomes. Nat Chem Biol 15: 259-268.
Sterlini, B., F. Franchi, L. Morinelli, B. Corradi, C. Parodi, M. Albini, A. Bianchi, A. Marte, P. Baldelli, G. Alberini, L. Maragliano, P. Valente, F. Benfenati, and A. Corradi. (2023). Missense mutations in the membrane domain of PRRT2 affect its interaction with Nav1.2 voltage-gated sodium channels. Neurobiol Dis 183: 106177. [Epub: Ahead of Print]
Suddala, K.C., C.C. Lee, P. Meraner, M. Marin, R.M. Markosyan, T.M. Desai, F.S. Cohen, A.L. Brass, and G.B. Melikyan. (2019). Interferon-induced transmembrane protein 3 blocks fusion of sensitive but not resistant viruses by partitioning into virus-carrying endosomes. PLoS Pathog 15: e1007532.
Sun, Y., C. Zhang, Q. Fang, W. Zhang, and W. Liu. (2023). Abnormal signal pathways and tumor heterogeneity in osteosarcoma. J Transl Med 21: 99.
Troyano-Rodriguez, E., S. Mann, R. Ullah, and M. Ahmad. (2019). PRRT1 regulates basal and plasticity-induced AMPA receptor trafficking. Mol. Cell Neurosci 98: 155-163. [Epub: Ahead of Print]
Winkler, M., F. Wrensch, P. Bosch, M. Knoth, M. Schindler, S. Gärtner, and S. Pöhlmann. (2019). Analysis of IFITM-IFITM Interactions by a Flow Cytometry-Based FRET Assay. Int J Mol Sci 20:.
Wu, X., J.S. Spence, T. Das, X. Yuan, C. Chen, Y. Zhang, Y. Li, Y. Sun, K. Chandran, H.C. Hang, and T. Peng. (2020). Site-Specific Photo-Crosslinking Proteomics Reveal Regulation of IFITM3 Trafficking and Turnover by VCP/p97 ATPase. Cell Chem Biol 27: 571-585.e6.
Zang, R., J.B. Case, E. Yutuc, X. Ma, S. Shen, M.F. Gomez Castro, Z. Liu, Q. Zeng, H. Zhao, J. Son, P.W. Rothlauf, A.J.B. Kreutzberger, G. Hou, H. Zhang, S. Bose, X. Wang, M.D. Vahey, K. Mani, W.J. Griffiths, T. Kirchhausen, D.H. Fremont, H. Guo, A. Diwan, Y. Wang, M.S. Diamond, S.P.J. Whelan, and S. Ding. (2020). Cholesterol 25-hydroxylase suppresses SARS-CoV-2 replication by blocking membrane fusion. Proc. Natl. Acad. Sci. USA 117: 32105-32113.
Zhao, Q., Y. Hu, Z. Liu, S. Fang, F. Zheng, X. Wang, F. Li, X. Li, and Z. Lin. (2021). PRRT2 variants and effectiveness of various antiepileptic drugs in self-limited familial infantile epilepsy. Seizure 91: 360-368. [Epub: Ahead of Print]
Zhong, L., Y. Song, F. Marziali, R. Uzbekov, X.N. Nguyen, C. Journo, P. Roingeard, and A. Cimarelli. (2022). A novel domain within the CIL regulates egress of IFITM3 from the Golgi and reveals a regulatory role of IFITM3 on the secretory pathway. Life Sci Alliance 5:.